A compound

## Properties
- Formula: C22H25NO6
- Exact mass: 399.1682
- Mol weight: 399.44

## Reactions
- Luteothin + 2 Reduced ferredoxin + Oxygen + 2 H+ <=> this compound + 2 Oxidized ferredoxin + H2O (R12325, EC 1.14.15.37)
- this compound + 2 Reduced ferredoxin + Oxygen + 2 H+ <=> Aureothin + 2 Oxidized ferredoxin + 2 H2O (R12326, EC 1.14.15.37)

The compound described above: (7R)-7-Hydroxyluteothin
KEGG compound C22080

## Cross-references
- PubChem: 384585139
